Pathway: 7,8-dihydroneopterin triphosphate biosynthesis
Organism: Burkholderia mallei (strain NCTC 10229)

Class: Cofactor biosynthesis

Sub-pathway: 7,8-dihydroneopterin triphosphate from GTP
Step 1 of 1: GTP cyclohydrolase FolE2, gene folE2 (BMA10229_1706), UniProt A2S0N7, EC 3.5.4.16
  GTP + H2O = 7,8-dihydroneopterin 3'-triphosphate + formate + H(+) [RHEA:17473]
  Evidence for the pathway: by sequence model
